MNXR161682: Phospholipid: diacylglycerol acyltransferase (14:0/20:5(5Z,8Z,11Z,14Z,17Z)/18:2(9Z,12Z))

Reaction: 1,2-Diacyl-sn-glycerol(14:0/20:5(5Z,8Z,11Z,14Z,17Z)) + Phosphatidylcholine(20:5(5Z,8Z,11Z,14Z,17Z)/18:2(9Z,12Z)) = 1-20:5(5Z,8Z,11Z,14Z,17Z)-2-lysophosphatidylcholine + Triacylglycerol (14:0/20:5(5Z,8Z,11Z,14Z,17Z)/18:2(9Z,12Z))
Not balanced or not checked.
Compounds:
- 1,2-Diacyl-sn-glycerol(14:0/20:5(5Z,8Z,11Z,14Z,17Z)) (MNXM1091508; biggM:12dgr140205n3)
- Phosphatidylcholine(20:5(5Z,8Z,11Z,14Z,17Z)/18:2(9Z,12Z)) (MNXM1093799; biggM:pc205n3182n6)
- 1-20:5(5Z,8Z,11Z,14Z,17Z)-2-lysophosphatidylcholine (MNXM1091654; biggM:1agpc205)
- Triacylglycerol (14:0/20:5(5Z,8Z,11Z,14Z,17Z)/18:2(9Z,12Z)) (MNXM1094166; biggM:tag140205n3182n6)

The same reaction in each source database:
- BiGG PLDAGAT_MYRS_EPA_LNA_PC_7_c (Phospholipid: diacylglycerol acyltransferase (14:0/20:5(5Z,8Z,11Z,14Z,17Z)/18:2(9Z,12Z))): 1-20:5(5Z,8Z,11Z,14Z,17Z)-2-lysophosphatidylcholine + Triacylglycerol (14:0/20:5(5Z,8Z,11Z,14Z,17Z)/18:2(9Z,12Z)) = 1,2-Diacyl-sn-glycerol(14:0/20:5(5Z,8Z,11Z,14Z,17Z)) + Phosphatidylcholine(20:5(5Z,8Z,11Z,14Z,17Z)/18:2(9Z,12Z))
